Schematic diagram of replication cycle of coronavirus
The broad-spectrum antiviral recommendations for drug discovery against COVID-19. Abu Hazafa, et al. Drug Metab Rev. 2020 :1-17. PMC7309307, F3

The schematic diagram of replication cycle of coronavirus. The virus (pink) across the plasma membrane (brown color) by receptor-mediated endocytosis (dark blue) and release into the cytosol of infected persons and yield in two replicase polyproteins including pp1a and pp1ab (in a light brown box) by genome translation. The viral nonstructural proteins (nsps) accumulates into RTC (dark brown ball with viral nsps) that resembled in minus-strand RNA formulation due to internal proteases like HAT, and TMPRSS2. The sub-genome mRNAs (brown lines with red balls), (sg)-length minus strands (purple) and full-length genome produced, and accessory proteins exist in the 3’-proximal quarter of the genome. Finally, the encapsulation of viral RNA occurs by budding in the smooth endoplasm reticulum (green) and packed in the form of nucleocapsids (light blue) by the Golgi apparatus (orange) and released from the cell via an exocytic pathway (Snijder et al. ; de Wilde et al. ).

Automatic matches of the figure's words to Homo sapiens gene names (unchecked): PPP1CA, PPIA, RTN1, ZFYVE9, RTN4, SPECC1
